Benzyl Sulfide: biotransformation pathway (enviPath, EAWAG-BBD)

Benzyl sulfide contains a thioether bond of the type found in bis(2-chloroethyl) sulfide. Bis(2-chloroethyl) sulfide, also known as Yperite or mustard gas, is the most produced and stored chemical weapon. It is highly cytotoxic and is a carcinogenic and mutagenic alkylating agent; benzyl sulfide has been used as a non-toxic model for its metabolism. The microbial degradation of benzyl sulfide can be carried out by white-rot (Coriolous versicolor) and brown-rot (Tyromyces palustris) fungi ([http://www.ncbi.nlm.nih.gov/pubmed/9256235|Itoh et al., 1997]). The initial step may be the oxidative cleavage of the C-S bond to yield benzaldehyde and benzyl mercaptan. Benzaldyde can be reduced to benzyl alcohol or oxidized to benzoate. Benzyl mercaptan can be converted to benzyl disulfide in the presense or absence of fungi. Degradation of the disulfide to the mercaptan was observed in the presence of fungi. Benzaldehyde, benzyl alcohol, and benzoate follow the toluene pathway and are finally mineralized to CO2 and H2O. These and several other fungi can also oxide benzyl sulfide to the sulfoxide and the sulfone ([http://www.ncbi.nlm.nih.gov/pubmed/12571066|Van Hamme et al., 2003]), and this may be the primary aerobic route. The first oxidation step is catalyzed by extracellular enzymes such as laccase, but the second step is cytochrome P450 (unspecific monooxygenase) mediated. Rhodococcus sp. strain IGTS8 can perform these same two oxidations using a single sulfide/sulfoxide monooxygenase ([http://www.ncbi.nlm.nih.gov/pubmed/8824615|Lei and Tu, 1996]).

Transformation steps:
1. Benzyl sulfide (C1=CC=C(C=C1)CSCC2=CC=CC=C2) => Benzyl sulfoxide (C1=CC=C(C=C1)CS(=O)CC2=CC=CC=C2); rule bt0162-4180 SMIRKS [#6:2][#16;D2;!$([#16+]([C])[C]):1][#6,#7:3]>>[#6:2][S:1]([#6,#7:3])=O
2. Benzyl sulfide (C1=CC=C(C=C1)CSCC2=CC=CC=C2) => Benzyl sulfoxide (C1=CC=C(C=C1)CS(=O)CC2=CC=CC=C2); rule bt0162-4180 SMIRKS [#6:2][#16;D2;!$([#16+]([C])[C]):1][#6,#7:3]>>[#6:2][S:1]([#6,#7:3])=O
3. Benzyl sulfide (C1=CC=C(C=C1)CSCC2=CC=CC=C2) => Benzyl mercaptan (C1=CC=C(C=C1)CS); rule bt0259-3814 SMIRKS [H][#6:3](-[#1,#6:7])-[#16;v2:1]-[#1,#6,#15:2]>>[#1,#6:7]-[#6:3]=O.[H][#16;v2:1]-[#1,#6,#15:2]
4. Benzyl sulfoxide (C1=CC=C(C=C1)CS(=O)CC2=CC=CC=C2) => Benzyl sulfone (C1=CC=C(C=C1)CS(=O)(=O)CC2=CC=CC=C2); rule bt0193-4263 SMIRKS [#6,#8:3]-,:[#16;A;!$([#16+]([C])[C]):1](-,:[#6,#8:2])=[O:5]>>[#6,#8:3][S:1]([#6,#8:2])(=O)=[O:5]
5. Benzyl sulfoxide (C1=CC=C(C=C1)CS(=O)CC2=CC=CC=C2) => Benzyl sulfone (C1=CC=C(C=C1)CS(=O)(=O)CC2=CC=CC=C2); rule bt0193-4263 SMIRKS [#6,#8:3]-,:[#16;A;!$([#16+]([C])[C]):1](-,:[#6,#8:2])=[O:5]>>[#6,#8:3][S:1]([#6,#8:2])(=O)=[O:5]
6. Benzyl mercaptan (C1=CC=C(C=C1)CS) => Benzyl disulfide (C1=CC=C(C=C1)CSSCC2=CC=CC=C2)
7. Benzyl disulfide (C1=CC=C(C=C1)CSSCC2=CC=CC=C2) => Benzyl mercaptan (C1=CC=C(C=C1)CS); rule bt0260-2032 SMIRKS [#6:3]-[#16:2]-[#16:1]-[#6:4]>>[#6:4]-[#16:1]([H]).[#6:3]-[#16:2]([H])